Text mining of the figure suggests these Homo sapiens genes: E2F2, E2F1, AKT1, E2F8, E2F4, AKT2, E2F5, E2F7, CCND1, GSK3B, AKT3, E2F6, E2F3, GSK3A

Caption: Here, we show that nicotine functions similarly to a growth factor. The binding of nicotine to the nAchRs on RASMCs can regulate cellular proliferation by activating the Akt pathway. Akt triggers a network that positively regulates cell cycle progression through G1/S by phosphorylating and inactivating GSK3β, resulting in increased Cyclin D1. Cyclin D1 translocates into the nucleus and forms a holoenzyme with CDK4/6 to phosphorylate RB protein, resulting in the release of E2F. The E2F remains bound to the proliferative gene promoters, thereby facilitating S-phase entry. Thus, the signaling pathways induced by nicotine in the proliferation of RASMCs resemble those involved in growth factor stimulation. (This figure is referred to http://pathwaymaps.com/maps/474_map.png)
Paper: The Pro-Proliferative Effects of Nicotine and Its Underlying Mechanism on Rat Airway Smooth Muscle Cells. Fang He, et al. PLoS One. 2014;9(4):e93508. PMC3972239, Figure 7
Pathway figure: Pro-Proliferative Effects of Nicotine and Its Underlying Mechanism on Rat Airway Smooth Muscle Cells
